Most consistent inactivation mechanism of OAT by 2 with experimental evidence (pathway a) and proposed turnover mechanism (pathway b)
Inactivation of ornithine aminotransferase by (1R,4S)-4-Amino-3-(trifluoromethyl)cyclopent-2-ene-1-carboxylic acid via a stable quinonoid intermediate. Koon Mook Kang, et al. Med Chem Res. 2026 Mar 15;35(4). PMC13128779, S4

The most consistent inactivation mechanism of OAT by 2 with experimental evidence (pathway a) and proposed turnover mechanism (pathway b). (A) The entire pathways involving the possible stable quinonoids (12a and 12b) and the following stages. (B, C) Possible pathways leading to the stable quinonoid include (B) direct α-deprotonation of the initial quinonoid (10) and (C) consecutive deprotonation followed by re-protonation
